REX1BD (chromosome 19 open reading frame 60)
Signalling relations curated in SPIKE. Organism: Homo sapiens.

Interacts with: MDFI (Y2H) [PMID 16189514]